SynGO synapse annotation of Baiap2
GO-CAM causal activity model. Organism: Rattus norvegicus.
Rationale: Figure 5: overexpression of mEOS2-IRSp53 (gene BAIAP2) in dissociated hippocampal neurons followed by super-resolution imaging showed localization to dendritic spine heads. "In spines, IRSp53 displayed almost the same dynamics and sub-spine localization than WAVE complex subunits. Many confined trajectories formed a long-lasting domain of IRSp53 co-localizing with the PSD (Supplementary Figs S6 and S9C). In addition, mEOS2-IRSp53 displayed diffusion properties similar to mEOS2-Abi1 and mEOS2-Nap1 (Fig (Fig5G-I,5G-I, Supplementary Fig S5E-G), indicating that IRSp53 is confined in the same membrane domain. LatA treatment did not induce loss of Abi1 or IRSp53 accumulation in spines, which remained associated with the PSD (Supplementary Fig S7C and D), demonstrating that their recruitment in spines is not mediated by interactions with F-actin networks.". Experimental description: "mEOS2-Abi1, mEOS2-Nap1, mEOS2-ArpC5A, mEOS2-CAAX, mEOS2-IRSp53, mEOS2-Rac1, mEOS2-Rac1-Q61L, mEOS2-Rac1-T17N and mEOS2-VASP were generated by PCR of the coding DNA sequence of the corresponding protein and inserted in the pcDNAm-FRT-PC-mESO2 blue at the FseI/AscI site. GFP-ArpC5A and GFP-Abi1 were generated by PCR of the coding DNA sequence of the corresponding protein and inserted in the pcDNAm-FRT-PC-GFP blue at the FseI/AscI site. The human FMNL2-mEOS2 construct was generated by replacing the GFP of the FMNL2-GFP (pEGFP-N1) (Block et al, 2012) by mEOS2 at the AgeI/NotI sites, and mEOS2 fragment was obtained by PCR on PrSet-A mEOS2 (Addgene)." Species used for mEOS2-IRSp53 construct is not mentioned, but sequence homology between BAIAP2_RAT and BAIAP2_HUMAN is very high anyway (94.38%)

Annotated activities:
1. activity of Baiap2 [cell-based assay, over expression analysis, super-resolution microscopy: PMID 25293574]
   occurs in: postsynaptic density (part of glutamatergic synapse (part of hippocampal formation)) [PMID 25293574]

Gene products: Baiap2